# Lipid
KEGG compound C01356

Reactions:
- Lipid hydroperoxide + 2 Glutathione <=> Lipid + Glutathione disulfide + 2 H2O (R03167, EC 1.11.1.12)

Cross-references:
- PubChem: 4559
